slc6a4a (ZFIN:ZDB-GENE-060314-1)
Organism: Danio rerio
Type: Gene Ontology causal activity model

Annotated activities:
- slc6a4a acts causally upstream of or within serotonin uptake [direct assay: PMID 18266934]
- slc6a4a has serotonin:sodium:chloride symporter activity [direct assay: PMID 16498236, PMID 18266934]